Text mining of the figure suggests these Homo sapiens genes: ETV2, PROX1, SOX18

Caption: The main steps and key regulators in blood and lymphatic vasculature development. The development of the embryonic vasculature requires the differentiation of endothelial cells (ECs), as depicted schematically here. Within the mammalian embryo, the first step in this process is the formation of endothelial precursors (angioblasts) from mesodermal progenitors during gastrulation. The ETS transcription factor Etv2 is at the top of the pathway that leads to EC differentiation, and the Notch, BMP and Wnt signaling pathways regulate its expression. VEGF signaling is also important during the differentiation of angioblasts into ECs. Subsequently, Notch signaling is required to promote arterial endothelial cell identity, and the expression of the orphan nuclear receptor COUP transcription factor II (COUP-TFII) promotes venous endothelial cell fate by downregulating Notch signaling. Upon its activation in a subpopulation of the venous endothelial cells, the SRY-related HMG-domain transcription factor Sox18 cooperates with COUP-TFII to activate expression of the homeobox transcription factor Prox1. Prox1 expression is sufficient to specify lymphatic endothelial cell (LEC) fate. Later on, Prox1 expression becomes independent of external stimuli, as it regulates its own expression and maintains LEC identity.
Paper: Endothelial cell plasticity: how to become and remain a lymphatic endothelial cell. Guillermo Oliver, et al. Development. 2010 Feb 1;137(3):363-372. PMC2858906, Fig. 1
Pathway figure: Main steps and key regulators in blood and lymphatic vasculature development
